A compound

## Properties
- Formula: C20H28O7
- Exact mass: 380.1835
- Mol weight: 380.43

## Classification
- Phytochemical compounds > Terpenoids > Triterpenoids (C30) > Dammarenes

The compound described above: Chaparrin
KEGG compound C08756

## Cross-references
- CAS: 4616-50-6
- PubChem: 10949
- KNApSAcK: C00003706
- NIKKAJI: J34.213K
